DHX29 (DEAH (Asp-Glu-Ala-His) box polypeptide 29)
Signalling relations curated in SPIKE. Organism: Homo sapiens.

- Interacts with: CENPT (Y2H) [PMID 16169070]; PISD (IP) [PMID 16169070]; TBC1D17 (IP) [PMID 16169070]